Relations of Homo sapiens ICAM5 in Comparative Toxicogenomics Database, through Pathway Commons

ICAM5 is affected by 3,3',4,4',5-pentachlorobiphenyl [PMID 23146750]; Arsenic [PMID 24675094, 28793237]; Delta(9)-tetrahydrocannabinol [PMID 29691375]; N(alpha)-methyl-L-tryptophan [PMID 31054353]; N-methyl-4-phenylpyridinium [PMID 24810058]; acrylamide [PMID 32763439]; aflatoxin B1 [PMID 28458013]; aristolochic acid A [PMID 33212167]; arsenite(3-) [PMID 23974009]; benzo[a]pyrene [PMID 27901495, 32234424]; bisphenol A [PMID 33376534]; butanal [PMID 26079696]; carmustine [PMID 15980968]; diazinon [PMID 22964155]; dimethylarsinic acid [PMID 28793237]; ethylparaben [PMID 37690743]; gold molecular entity [PMID 34973136]; lead(0) [PMID 28903495]; niclosamide [PMID 36318118]; propanal [PMID 26079696]; silicon dioxide [PMID 23806026]; sunitinib [PMID 31533062]; triclosan [PMID 30510588].